# UDP-N,N'-diacetylbacillosamine 2-epimerase (hydrolysing)
EC 3.2.1.184
Class: Hydrolases > Glycosylases > Glycosidases, i.e. enzymes that hydrolyse O- and S-glycosyl compounds
Systematic name: UDP-N,N'-diacetylbacillosamine hydrolase (2-epimerising)
Also called: UDP-Bac2Ac4Ac 2-epimerase; NeuC

## Reaction
  UDP-N,N'-diacetylbacillosamine + H2O = UDP + 2,4-diacetamido-2,4,6-trideoxy-D-mannopyranose

## Reactions in KEGG
  UDP-N,N'-diacetylbacillosamine + H2O <=> UDP + 2,4-Diacetamido-2,4,6-trideoxy-D-mannopyranose (R10187)

## Substrates
  UDP-N,N'-diacetylbacillosamine; H2O

## Products
  UDP; 2,4-diacetamido-2,4,6-trideoxy-D-mannopyranose

## Pathways
  O-Antigen nucleotide sugar biosynthesis (map00541)
  Metabolic pathways (map01100)

## Comment
  Requires Mg2+. Involved in biosynthesis of legionaminic acid, a nonulosonate derivative that is incorporated by some bacteria into assorted virulence-associated cell surface glycoconjugates. The initial product formed by the enzyme from Legionella pneumophila, which incorporates legionaminic acid into the O-antigen moiety of its lipopolysaccharide, is 2,4-diacetamido-2,4,6-trideoxy-alpha-D-mannopyranose, which rapidly mutarotates to a mixture of anomers [1]. The enzyme from Campylobacter jejuni, which incorporates legionaminic acid into flagellin, prefers GDP-N,N'-diacetylbacillosamine [2].

## Orthologs
  GDP/UDP-N,N'-diacetylbacillosamine 2-epimerase (hydrolysing) (legG, neuC2, K18429)

## History
  EC 3.2.1.184 created 2012

## References
  Glaze PA et al. Biosynthesis of CMP-N,N'-diacetyllegionaminic acid from UDP-N,N'-diacetylbacillosamine in Legionella pneumophila. Biochemistry 47:3272-82 (2008) PMID:18275154
  Schoenhofen IC et al. The CMP-legionaminic acid pathway in Campylobacter: biosynthesis involving novel GDP-linked precursors. Glycobiology 19:715-25 (2009) PMID:19282391
